OptFlux repository model iCyn731: Histidine metabolism
Organism: an organism that the file does not name
10 reactions and 9 genes.
The model file names no subsystems; reactions are grouped by the subsystem or pathway that their identifiers have in BiGG, VMH, KEGG or MetaCyc, so a group may be only a fragment of its pathway.

1. 1-(5-Phospho-D-ribosyl)-ATP:pyrophosphate phosphoribosyl-transferase (rxn00789), EC 2.4.2.17
   ATP + PRPP → PPi + Phosphoribosyl-ATP  (cytosol)
   Genes: Cyan7425_3496 and Cyan7425_3900

2. Phosphoribosyl-ATP pyrophosphohydrolase (rxn02834), EC 3.6.1.31
   H2O + Phosphoribosyl-ATP → H+ + PPi + Phosphoribosyl-AMP  (cytosol)
   Genes: Cyan7425_1655

3. 1-(5-phospho-D-ribosyl)-AMP 1,6-hydrolase (rxn02835), EC 3.5.4.19
   H2O + H+ + Phosphoribosyl-AMP → phosphoribosylformiminoaicar-phosphate  (cytosol)
   Genes: Cyan7425_1655

4. N-(5'-Phospho-D-ribosylformimino)-5-amino-1- (rxn03175), EC 5.3.1.16
   phosphoribosylformiminoaicar-phosphate → phosphoribulosylformimino-AICAR-phosphate  (cytosol)
   Genes: Cyan7425_2496

5. Imidazole-glycerol-3-phosphate synthase (rxn03135), EC 2.4.2.-, 4.1.3.-, 4.3.2.10
   L-Glutamine + phosphoribulosylformimino-AICAR-phosphate → L-Glutamate + H+ + D-erythro-imidazol-glycerol-phosphate + AICAR  (cytosol)
   Genes: Cyan7425_2783 and Cyan7425_3947

6. 5-Amino-2-oxopentanoate:2-oxoglutarate aminotransferase (rxn02320), EC 2.6.1.9
   L-Glutamate + imidazole acetol-phosphate → 2-Oxoglutarate + H+ + L-histidinol-phosphate  (cytosol)
   Genes: Cyan7425_2316

7. L-Histidinol-phosphate phosphohydrolase (rxn02160), EC 3.1.3.15
   H2O + L-histidinol-phosphate → H+ + Phosphate + L-Histidinol  (cytosol)
   Genes: Cyan7425_4906

8. L-Histidinol:NAD+ oxidoreductase (rxn02159), EC 1.1.1.23
   NAD + L-Histidinol ⇌ NADH + H+ + L-Histidinal  (cytosol)
   Genes: Cyan7425_5103

9. L-Histidinal:NAD+ oxidoreductase (rxn00863), EC 1.1.1.23
   H2O + NAD + L-Histidinal → NADH + 2 H+ + L-Histidine  (cytosol)
   Genes: Cyan7425_5103

10. D-erythro-1-(Imidazol-4-yl)glycerol 3-phosphate hydro-lyase (rxn02473), EC 4.2.1.19
   H+ + D-erythro-imidazol-glycerol-phosphate → H2O + imidazole acetol-phosphate  (cytosol)
   Genes: Cyan7425_4906

Genes: Cyan7425_3496, Cyan7425_3900, Cyan7425_5103, Cyan7425_4906, Cyan7425_2316, Cyan7425_1655, Cyan7425_2496, Cyan7425_2783, Cyan7425_3947